Left side:
- uridine in snRNA: GENERIC:12891; reactive part UMP residue (CHEBI:65315)
Right side:
- pseudouridine in snRNA: GENERIC:12892; reactive part psi-uridine residue (CHEBI:65314)
Reaction SMILES (left to right): *O[C@H]1[C@@H](O)[C@H](N2C=CC(=O)NC2=O)O[C@@H]1COP(*)(=O)[O-]>>*O[C@H]1[C@@H](O)[C@H](C2=CNC(=O)NC2=O)O[C@@H]1COP(*)(=O)[O-]
Status: approved, chemically balanced.

Enzymes curated in Swiss-Prot (16 proteins, 10 organisms):
- Saccharomyces cerevisiae (strain ATCC 204508 / S288c) (Baker's yeast): CBF5, H/ACA ribonucleoprotein complex subunit CBF5 (P33322; experimental; PMID:21131909); PUS7, Multisubstrate pseudouridine synthase 7 (Q08647; experimental; PMID:14561887, PMID:21131909, PMID:25219674); PUS1, tRNA pseudouridine synthase 1 (Q12211; experimental; PMID:25219674)
- Aspergillus fumigatus (strain ATCC MYA-4609 / CBS 101355 / FGSC A1100 / Af293) (Neosartorya fumigata): cbf5, H/ACA ribonucleoprotein complex subunit cbf5 (O43102; by similarity)
- Aspergillus nidulans (strain FGSC A4 / ATCC 38163 / CBS 112.46 / NRRL 194 / M139) (Emericella nidulans): cbf5, H/ACA ribonucleoprotein complex subunit CBF5 (O43100; by similarity)
- Candida albicans (strain SC5314 / ATCC MYA-2876) (Yeast): CBF5, H/ACA ribonucleoprotein complex subunit CBF5 (O43101; by similarity); PUS1, tRNA pseudouridine synthase 1 (Q59S63; by similarity)
- Candida glabrata (strain ATCC 2001 / BCRC 20586 / JCM 3761 / NBRC 0622 / NRRL Y-65 / CBS 138) (Yeast) (Nakaseomyces glabratus): PUS1, tRNA pseudouridine synthase 1 (Q6FV05; by similarity)
- Eremothecium gossypii (strain ATCC 10895 / CBS 109.51 / FGSC 9923 / NRRL Y-1056) (Yeast) (Ashbya gossypii): PUS1, tRNA pseudouridine synthase 1 (Q755C8; by similarity)
- Kluyveromyces lactis (strain ATCC 8585 / CBS 2359 / DSM 70799 / NBRC 1267 / NRRL Y-1140 / WM37) (Yeast) (Candida sphaerica): CBF5, H/ACA ribonucleoprotein complex subunit CBF5 (O13473; by similarity); PUS1, tRNA pseudouridine synthase 1 (Q6CWQ8; by similarity)
- Schizosaccharomyces pombe (strain 972 / ATCC 24843) (Fission yeast): cbf5, H/ACA ribonucleoprotein complex subunit cbf5 (O14007; by similarity); pus7, Multisubstrate pseudouridine synthase 7 (O74343; by similarity); pus1, tRNA pseudouridine synthase 1 (O94396; by similarity)
- Thermochaetoides thermophila (strain DSM 1495 / CBS 144.50 / DAOM 24625 / IMI 039719) (Chaetomium thermophilum): CBF5, H/ACA ribonucleoprotein complex subunit CBF5 (G0SGK0; by similarity)
- Yarrowia lipolytica (strain CLIB 122 / E 150) (Yeast) (Candida lipolytica): PUS1, tRNA pseudouridine synthase 1 (Q6CC39; by similarity)

Literature: PMID:14561887

These participants make up RHEA:51124: uridine in snRNA = pseudouridine in snRNA
Gene Ontology function: GO:0106032 snRNA pseudouridine synthase activity
Specific form of: a uridine in RNA = a pseudouridine in RNA (RHEA:48348)
